amicyanin
KEGG ortholog K24619
Symbol: mauC

## Functional classification
- KEGG Orthology (KO) > Not Included in Pathway or Brite > Unclassified: metabolism > Energy metabolism

## Cross-references
- COG: COG3794

## References
- Ambler RP and Tobari J. The primary structures of Pseudomonas AM1 amicyanin and pseudoazurin. Two new sequence classes of blue copper proteins. Biochem J 232:451-7 (1985) PMID:4091802
- Chistoserdov AY et al. Genetic organization of methylamine utilization genes from Methylobacterium extorquens AM1. J Bacteriol 173:5901-8 (1991) PMID:1653226
